Compound: Piquerol A
KEGG compound C09887

[Properties]
- Formula: C10H14O2
- Exact mass: 166.0994
- Mol weight: 166.22

[Classification]
- Phytochemical compounds > Terpenoids > Monoterpenoids (C10) > Cyclic monoterpenes

[Cross-references]
- CAS: 32151-10-3
- PubChem: 12073
- KNApSAcK: C00003055
- NIKKAJI: J449.852F
